LncRNAs in the Epithelial-Mesenchymal Transition in Hepatocellular Carcinoma
Role of LncRNAs in the Epithelial-Mesenchymal Transition in Hepatocellular Carcinoma. Xiaoyong Ge, et al. Front Oncol. 2021;11:690800. PMC8185227, F3

Signaling pathways associated with lncRNAs regulation of EMT. (A) The positive feedback loop and Wnt/β-catenin signaling pathway. First, DLGAP1-AS1 () promoted EMT through a positive feedback loop. Mechanistically, 1) DLGAP1-AS1 sponged and sequestered miR-26a-5p and miR-26b-5p to upregulate IL-6. IL-6 stimulated the JAK2/STAT3 signaling pathway, which conversely promoted DLGAP1-AS1. 2) DLGAP1-AS1 activated the Wnt/β-catenin pathway by upregulating the downstream CDK8 and LRP6 of miR-26a/b-5p. Second, HCCL5 () accelerated EMT by upregulating the expression of Snail, Slug, ZEB1, and Twist1. In turn, HCCL5 was transcriptionally driven by ZEB1. Third, lncRNA-NEF () was transcriptionally activated by FOXA2 and, in turn, activated its neighboring gene FOXA2. LncRNA-NEF interacted with β-catenin to increase the binding of GSK3β with β-catenin, leading to the suppression of Wnt/β-catenin signaling. Fourth, lncRNA FOXD2-AS1 () induced by EGR1 promoted the EMT process by binding with EZH2 to epigenetically silence the DKK1 gene and activating the Wnt/β-catenin axis. Fifth, CRNDE-promoted Wnt/β-catenin signaling pathway activity was inhibited by CRNDE () knockdown. Unfortunately, the paper did not clarify how CRNDE reduces the level of signaling pathway-related proteins. (B) The PI3K/AKT/mTOR signaling pathway. First, STAT3-induced lncRNA CASC11 () promotes EMT by binding with the enhancer of EZH2 to epigenetically silence PTEN and activate the PI3K/AKT axis. Second, lncRNA PTTG3P () promotes EMT by upregulating PTTG1 and activating the PI3K/AKT axis. Third, TMPO-AS1 () upregulated the oncogene FOXK1 by sponging miR-329-3p to activate the AKT/mTOR signaling pathway. (C) The JAK2/STAT3 signaling pathway and MEK/ERK signaling pathway. First, HOST2 () enhanced EMT by upregulating the JAK2-STAT3 signaling pathway. Second, FEZF1-AS1 () increased EMT via the JAK2/STAT3 signaling pathway. Third, HOXA-AS3 () upregulated BMP1 by sponging miR-29c, thus activating the MEK/ERK signaling pathway to enhance EMT. Fourth, the DRHC/MYBBP1A/C-Myb () complex with C-Myb inhibited the MEK/ERK signaling pathway and finally inhibited EMT. The corresponding references were also indicated under the lncRNA names on the figure.

Candidate Homo sapiens genes, from OCR of the figure and alias matching: EGR1, STAT3, JAK2, FOXD2-AS1, DKK1, FOXA2, CRNDE, CDK8, ZEB1, LRP6, CTNNB1, CASC11, PTEN, TMPO-AS1, FOXK1, PTTG3P, MTOR, PTTG1, BMP1, HOXA-AS3, FEZF1-AS1, MYBBP1A
